# succinoglycan biosynthesis protein ExoW
KEGG ortholog K16562
Symbol: exoW
EC: 2.4.-.-

[Pathways]
Exopolysaccharide biosynthesis (map00543)

[Functional classification]
KEGG Orthology (KO) > Brite Hierarchies > Protein families: metabolism > Glycosyltransferases
Glycosyltransferases > Polysaccharide > Bacterial polysaccharide (excluding LPS)

[Cross-references]
COG: COG0463
CAZy: GT2

[References]
Skorupska A et al. Rhizobial exopolysaccharides: genetic control and symbiotic functions. Microb Cell Fact 5:7 (2006) doi:10.1186/1475-2859-5-7
Glucksmann MA et al. Family of glycosyl transferases needed for the synthesis of succinoglycan by Rhizobium meliloti. J Bacteriol 175:7033-44 (1993) PMID:8226645
